Reaction: melatonin (MNXM726720) + Reduced flavoprotein (MNXM728240) + O2 (MNXM735438) = Oxidized flavoprotein (MNXM729104) + 6-hydroxymelatonin (MNXM730977) + H2O (WATER)
Not balanced or not checked.

The same reaction in each source database:
- SABIO-RK: O2 + Reduced flavoprotein + Melatonin = H2O + Oxidized flavoprotein + 6-Hydroxymelatonin

Names: unspecific monooxygenase
EC numbers: 1.14.14.1 (unspecific monooxygenase)
Source identifiers: SABIO-RK 3411
MetaNetX MNXR148281
